MNXR105922: Amino Acid-Polyamine-Organocation (APC)

Reaction: L-serine [side 1] + L-arginine [side 2] = L-serine [side 2] + L-arginine [side 1]
Mass and charge balanced. Transport between compartments.
Compounds:
- L-serine (MNXM737787; chebi:33384), C3H7NO3, charge 0, SMILES [NH3+][C@@H](CO)C(=O)[O-]
- L-arginine (MNXM739527; chebi:32682), C6H15N4O2, charge 1, SMILES NC(=[NH2+])NCCC[C@H]([NH3+])C(=O)[O-]
EC numbers: 2.A.3.8.15

The same reaction in each source database:
- BiGG r2011 (Amino Acid-Polyamine-Organocation (APC)): L-Arginine [cytosol] + L-Serine [extracellular] = L-Serine [cytosol] + L-Arginine [extracellular]
- VMH r2011: L-serine [cytosol] + L-arginine [extracellular] => L-serine [extracellular] + L-arginine [cytosol]
